Curated chemical-gene interactions, Comparative Toxicogenomics Database
Organism: Ovis aries

Effects on cell and tissue processes:
- the compound results in decreased positive regulation of microtubule polymerization, in Brain, Microtubules (PMID 26102007)

Compound: safranal (MeSH C087963)
